MNXR162535: 3 hydroxyacyl Coa dehydratase 3R 3 hydroxyoctanoyl CoA

Reaction: (2E)-octenoyl-CoA + H2O = (R)-Hydroxyoctanoyl-CoA
Not balanced or not checked.

The same reaction in each source database:
- BiGG RECOAH3 (3 hydroxyacyl Coa dehydratase 3R 3 hydroxyoctanoyl CoA): H2O H2O + Trans-Oct-2-enoyl-CoA = (R)-Hydroxyoctanoyl-CoA
